Reaction: Phosphatidylinositol(20:5(5Z,8Z,11Z,14Z,17Z)/18:2(9Z,12Z)) + phosphate = 1-Phosphatidyl-1D-myo-inositol 3-phosphate(20:5(5Z,8Z,11Z,14Z,17Z)/18:2(9Z,12Z)) + H2O
Not balanced or not checked.

The same reaction in each source database:
- BiGG: Phosphate + Phosphatidylinositol(20:5(5Z,8Z,11Z,14Z,17Z)/18:2(9Z,12Z)) = H2O H2O + 1-Phosphatidyl-1D-myo-inositol 3-phosphate(20:5(5Z,8Z,11Z,14Z,17Z)/18:2(9Z,12Z))

Names: Phosphatidylinositol 3-phosphatase (20:5(5Z,8Z,11Z,14Z,17Z)/18:2(9Z,12Z))

Source identifiers: BiGG PIP3P_EPA_LNA_c
MetaNetX MNXR160771
